Organism: Homo sapiens
Source: DisGeNet, disease

Members (3):
- AQP2, AVPR2, PRKCA

Category: ADH-Resistant Diabetes Insipidus